Text mining of the figure suggests these Homo sapiens genes: BAX, FADD, BID, DIABLO

Caption: Intrinsic and extrinsic pathways of apoptosis. The extrinsic pathway is triggered by death receptor engagement, which initiates a signaling cascade mediated by caspase-8 activation. Caspase-8 both feeds directly into caspase-3 activation and stimulates the release of cytochrome c by the mitochondria. Caspase-3 activation leads to the degradation of cellular proteins necessary to maintain cell survival and integrity. The intrinsic pathway occurs when various apoptotic stimuli trigger the release of cytochrome c from the mitochondria (independently of caspase-8 activation). Cytochrome c interacts with Apaf-1 and caspase-9 to promote the activation of caspase-3. Various intermediary signaling molecules (many of whose functions are not completely defined) and proteins inhibiting the apoptotic cascade are also shown. Apaf-1, apoptosis-activating factor 1; Bak, bacille Calmette–Guérin; Bax, BCL-2-associated × protein; Bid, proapoptotic Bcl-2 family member; Bim, proapoptotic Bcl-2 family member; DIABLO, direct IAP binding protein with low PI; FADD, Fas-associated death domain protein; IAP, inhibitors of apoptosis; Smac, second mitochondria-derived activator of caspase; tBid, truncated beta interaction domain.
Paper: Signaling for survival and apoptosis in the immune system. Tak W Mak, et al. Arthritis Res. 2002;4(Suppl 3):S243-S252. PMC3240145, Figure 2
Pathway figure: Intrinsic and extrinsic pathways of apoptosis
